Testosterone degradation pathway (EAWAG Biocatalysis/Biodegradation Database)

Testosterone is a naturally occurring steroid. It has a variety of medical applications, including hormone replacement therapy and treatment of osteoporosis (Gao et al., 2006), and is also widely used as a feed additive in concentrated animal feeding operations (CAFOs) (Lorenzen et al. 2005).
Sewage treatment effluent, manure spread onto agricultural fields, and pulp and paper effluent can contain high levels of androgens such as testosterone, which have the potential to contaminate freshwater supplies (Lorenzen et al. 2005). A U.S. Geological Survey study found concentrations of testosterone as high as 0.214 micrograms/L in stream water (Kolpin et al., 2002). The EPA reporting level for this steroid, which is classified as an Endocrine Disrupting Compound (EDC), is 0.005 micrograms/L.
Several bacterial species can utilize steroids such as testosterone as a sole carbon source, the best-studied being Nocardia restrictus and Comamonas testosteroni. Horinouchi et al. (2005) have documented the degradation pathway used by Comamonas testosteroni strain TA441. The pathway begins with aromatization of the A ring, followed by metacleavage. The product is then cleaved again to produce 2-hydroxyhexa-2,4-dienoate and 9,17-dioxo-1,2,3,4,10,19-hexanorandrostan-5-oate. i The degradation pathway for the latter product is not yet known, although it may be broken down via mechanisms similar to those found in fatty acid metabolism (Horinouchi et al., 2004). The former compound is converted to 4-hydroxy-2-oxohexanoate, which is probably broken down to pyruvate and propanal (Horinouchi et al., 2005).
Organisms known to start this pathway: Comamonas testosteroni TA441.

Reactions in order from the starting compound:
1. Testosterone (C[C@]12CC[C@H]3[C@@H](CCC4=CC(=O)CC[C@]34C)[C@@H]1CC[C@@H]2O) + NAD+ => Androst-4-ene-3,17-dione + NADH + H+; catalysed by beta-hydroxysteroid dehydrogenase (EC 1.1.1.51); rule bt0002: secondary Alcohol to Ketone; reference: Abalain JH, Di Stefano S, Amet Y, Quemener E, Abalain-Colloc ML, Floch HH. J Steroid Biochem Mol Biol (1993) 44(2): 133-9.
2. Testosterone (C[C@]12CC[C@H]3[C@@H](CCC4=CC(=O)CC[C@]34C)[C@@H]1CC[C@@H]2O) + NAD+ => 17beta-Hydroxyandrosta-1,4-diene-3-one (C[C@]12CC[C@H]3[C@@H](CCC4=CC(=O)C=C[C@]34C)[C@@H]1CC[C@@H]2O) + H+ + NADH; catalysed by 3-ketosteroid-delta1-dehydrogenase (EC 1.3.99.4); reference: Horinouchi M, Hayashi T, Yamamoto T, Kudo T. Appl Environ Microbiol (2003) 69(8): 4421-30.
3. Androst-4-ene-3,17-dione + NAD+ => Androsta-1,4-diene-3,17-dione (C[C@]12CC[C@H]3[C@@H](CCC4=CC(=O)C=C[C@]34C)[C@@H]1CCC2=O) + H+ + NADH; catalysed by 3-ketosteroid-delta1-dehydrogenase (EC 1.3.99.4); reference: Horinouchi M, Hayashi T, Yamamoto T, Kudo T. Appl Environ Microbiol (2003) 69(8): 4421-30.
4. Androst-4-ene-3,17-dione + O2 + 2H+ + 2e- => 9α-Hydroxy-4-androstene-3,17-dione (C[C@]12CC[C@@]3(O)[C@@H](CCC4=CC(=O)CC[C@]34C)[C@@H]1CCC2=O) + H2O; catalysed by 4-AD 9alpha-hydroxylase (EC 1.14.15.-); reference: Horinouchi M, Hayashi T, Yamamoto T, Kudo T. Appl Environ Microbiol (2003) 69(8): 4421-30.
5. 17beta-Hydroxyandrosta-1,4-diene-3-one (C[C@]12CC[C@H]3[C@@H](CCC4=CC(=O)C=C[C@]34C)[C@@H]1CC[C@@H]2O) + NAD+ => Androsta-1,4-diene-3,17-dione (C[C@]12CC[C@H]3[C@@H](CCC4=CC(=O)C=C[C@]34C)[C@@H]1CCC2=O) + NADH + H+; catalysed by beta-hydroxysteroid dehydrogenase (EC 1.1.1.51); rule bt0002: secondary Alcohol to Ketone; reference: Horinouchi M, Hayashi T, Yamamoto T, Kudo T. Appl Environ Microbiol (2003) 69(8): 4421-30.
6. Androsta-1,4-diene-3,17-dione (C[C@]12CC[C@H]3[C@@H](CCC4=CC(=O)C=C[C@]34C)[C@@H]1CCC2=O) + reduced ferredoxin + O2 => 3-Hydroxy-9,10-secoandrosta-1,3,5(10)-triene-9,17-dione (Cc1ccc(O)cc1CC[C@H]1[C@@H]2CCC(=O)[C@@]2(C)CCC1=O) + H2O + oxidized ferredoxin; catalysed by 3-ketosteroid 9alpha-hydroxylase (EC 1.14.13.142); via [9alpha-Hydroxy-1,4-androstadiene-3,17-dione]; reference: Horinouchi M, Hayashi T, Yamamoto T, Kudo T. Appl Environ Microbiol (2003) 69(8): 4421-30.
7. 9α-Hydroxy-4-androstene-3,17-dione (C[C@]12CC[C@@]3(O)[C@@H](CCC4=CC(=O)CC[C@]34C)[C@@H]1CCC2=O) + NAD+ => 3-Hydroxy-9,10-secoandrosta-1,3,5(10)-triene-9,17-dione (Cc1ccc(O)cc1CC[C@H]1[C@@H]2CCC(=O)[C@@]2(C)CCC1=O) + H+ + NADH; catalysed by 3-ketosteroid-delta1-dehydrogenase (EC 1.3.99.4); via [9alpha-Hydroxy-1,4-androstadiene-3,17-dione]; reference: Horinouchi M, Hayashi T, Yamamoto T, Kudo T. Appl Environ Microbiol (2003) 69(8): 4421-30.
8. 3-Hydroxy-9,10-secoandrosta-1,3,5(10)-triene-9,17-dione (Cc1ccc(O)cc1CC[C@H]1[C@@H]2CCC(=O)[C@@]2(C)CCC1=O) + NADPH + H+ + O2 => 3,4-Dihydroxy-9,10-secoandrosta-1,3,5(10)-triene-9,17-dione (Cc1ccc(O)c(O)c1CC[C@H]1[C@@H]2CCC(=O)[C@@]2(C)CCC1=O) + NADP+ + H2O; catalysed by 3-HSA hydroxylase (EC 1.14.14.12); rule bt0014: 1-Hydroxy-2-unsubstituted aromatic to 1,2-Dihydroxyaromatic; reference: Horinouchi M, Hayashi T, Kudo T. J Steroid Biochem Mol Biol (2004) 92(3): 143-54.
9. 3,4-Dihydroxy-9,10-secoandrosta-1,3,5(10)-triene-9,17-dione (Cc1ccc(O)c(O)c1CC[C@H]1[C@@H]2CCC(=O)[C@@]2(C)CCC1=O) + O2 => (3E,1Z)-4,5-9,10-Diseco-3-hydroxy-5,9,17-trioxoandrosta-1(10),2-diene-4-oate (C\C(=C\C=C(\O)C([O-])=O)C(=O)CC[C@H]1[C@@H]2CCC(=O)[C@@]2(C)CCC1=O) + H+; catalysed by 3,4-DHSA 4,5-dioxygenase (EC 1.13.11.25); rule bt0008: vic-Dihydroxybenzenoid to extradiol ring cleavage; reference: Horinouchi M, Kurita T, Yamamoto T, Hatori E, Hayashi T, Kudo T. Biochem Biophys Res Commun (2004) 324(2): 597-604.
10. (3E,1Z)-4,5-9,10-Diseco-3-hydroxy-5,9,17-trioxoandrosta-1(10),2-diene-4-oate (C\C(=C\C=C(\O)C([O-])=O)C(=O)CC[C@H]1[C@@H]2CCC(=O)[C@@]2(C)CCC1=O) + H2O => (2E,4E)-2-Hydroxyhexa-2,4-dienoate (C\C=C\C=C(\O)C([O-])=O) + 9,17-Dioxo-1,2,3,4,10,19-hexanorandrostan-5-oate (C[C@]12CCC(=O)[C@@H](CCC([O-])=O)[C@@H]1CCC2=O) + H+; catalysed by 4,9-DSHA hydrolase (EC 3.7.1.17); rule bt0040: 1-Aldo/keto-2,4-diene-5-ol to Carboxylate + 1-ene-4-one; reference: Horinouchi M, Hayashi T, Koshino H, Kurita T, Kudo T. Appl Environ Microbiol (2005) 71(9): 5275-81.
11. (2E,4E)-2-Hydroxyhexa-2,4-dienoate (C\C=C\C=C(\O)C([O-])=O) + H2O => 4-Hydroxy-2-oxohexanoate (CCC(O)CC(=O)C([O-])=O); catalysed by 2-hydroxyhexa-2,4-dienoate hydratase (EC 4.2.1.132); rule bt0044: Enol to Keto; rule bt0021: 1-Oxo 2- or 3-ene derivative to 1-Oxo-3-hydroxy derivative; reference: Horinouchi M, Hayashi T, Koshino H, Kurita T, Kudo T. Appl Environ Microbiol (2005) 71(9): 5275-81.
12. 9,17-Dioxo-1,2,3,4,10,19-hexanorandrostan-5-oate (C[C@]12CCC(=O)[C@@H](CCC([O-])=O)[C@@H]1CCC2=O) => Carbon Dioxide (O=C=O); catalysed by no enzyme named; reference: Horinouchi M, Hayashi T, Koshino H, Kurita T, Kudo T. Appl Environ Microbiol (2005) 71(9): 5275-81.

Text map:
                      Testosterone -------------------------------------+
               Comamonas testosteroni TA441                             |
                            |                                           |
                            |                                           |
                            | 3beta-                                    | 3-ketosteroid-
                            | hydroxysteroid                            | delta1-
                            | dehydrogenase                             | dehydrogenase
                            |                                           |
                            |                                           v
                            v                                17beta-Hydroxyandrosta-
            +-----Androst-4-ene-3,17-dione------+                1,4-diene-3-one
            |                                   |                       |
            |                                   |                       |
            | 4-AD 9alpha-hydroxylase           | 3-ketosteroid-        | 3beta-
            |                                   | delta1-dehydrogenase  | hydroxysteroid
            |                                   |                       | dehydrogenase
            v                                   v                       |
 9α-Hydroxy-4-androstene-               Androsta-1,4-diene-  <----------+
        3-17-dione                          3,17-dione
            |                                   |
            |                                   |
            | 3-ketosteroid-                    | ADD 9alpha-hydroxylase
            | delta1-dehydrogenase              |
            |                                   |
            |                                   |
            +->       [9alpha-Hydroxy-]      <--+
               [1,4-androstadiene-3,17-dione]
                            |
                            |[spontaneous cleavage]
                            |
                            v
              3-Hydroxy-9,10-secoandrosta-
              1,3,5(10)-triene-9,17-dione
                            |
                            |
                            | 3-HSA hydroxylase
                            |
                            |
                            v
            3,4-Dihydroxy-9,10-secoandrosta-
              1,3,5(10)-triene-9,17-dione
                            |
                            |
                            | 3,4-DHSA 4,5-dioxygenase
                            |
                            |
                            v
   (3E,1Z)-4,5-9,10-Diseco-3-hydroxy-5,9,17-trioxoandrosta-
                    1(10),2-diene-4-oate
                            |
                            |
                            | 4,9-DSHA hydrolase
                            |
                            |
                            v
    (2E,4E)-2-Hydroxyhexa-  +  9,17-Dioxo-1,2,3,4,10,19-
         2,4-dienoate           hexanorandrostan-5-oate
               |                           |
               |                           |
               |  2-hydroxyhexa-2,4-       | A
               |  dienoate hydratase       v
               |                           |
               |                           |
               v                           v
    4-Hydroxy-2-oxohexanoate        Carbon dioxide
               |
               |
               |
               |
               v
            to the
       p-Xylene Pathway